Reaction: 3,4-Dihydroxy-L-phenylalanine + Betalamic acid <=> Dopaxanthin + H2O
KEGG reaction R08827

[Equation]
3,4-Dihydroxy-L-phenylalanine + Betalamic acid <=> Dopaxanthin + H2O

[Compounds]
  H2O (C00001, H2O)
  3,4-Dihydroxy-L-phenylalanine (C00355, C9H11NO4)
  Betalamic acid (C08538, C9H9NO5)
  Dopaxanthin (C08543, C18H18N2O8)

[Substrate-product pairs]
  3,4-Dihydroxy-L-phenylalanine / Dopaxanthin (RC02352)
  Betalamic acid / Dopaxanthin (RC02353)

[Pathways]
  Betalain biosynthesis (map00965)
  Metabolic pathways (map01100)

[Comment]
  spontaneous
